Possible Homo sapiens genes, matched automatically to the figure's text: DCLK1, ADGRL1, CLU, AKR1C4, GZMB, POLR3K, COL1A1, COL1A2

Caption: Apoptosis of immune cells was first induced by antibody depletion or γ-irradiation. Apoptotic cells are then detected and digested by phagocytes, during which TGF-β is produced by both phagocytes and apoptotic cells. Following administration of self-peptides, naive T cells initiate TCR signaling within this TGF-β-rich environment, and Foxp3 expression is induced to instruct naive T cells along the Treg differentiation pathway. These induced Treg cells act to maintain tolerance toward autoantigen and reverse autoimmune disease.
Paper: Manipulating regulatory T cells: a promising strategy to treat autoimmunity. Dunfang Zhang, et al. Immunotherapy. 2015 Nov;7(11):1201-1211. PMC4976828, F3
Pathway figure: Manipulating regulatory T cells: a promising strategy to treat autoimmunity
